13,14-dihydro-15-ketoprostaglandin D2
Mus musculus, Comparative Toxicogenomics Database, MeSH C034832

13,14-dihydro-15-ketoprostaglandin D2 results in increased expression of protein:
- Cxcl2 (PMID 21094227)

Interactions in context:
- 13,14-dihydro-15-ketoprostaglandin D2 promotes the reaction [Flutamide results in increased expression of CXCL2 mRNA] (PMID 21735453)
- 13,14-dihydro-15-ketoprostaglandin D2 promotes the reaction [Flutamide results in increased expression of GATA3 mRNA] (PMID 21735453)
- 13,14-dihydro-15-ketoprostaglandin D2 promotes the reaction [Flutamide results in increased expression of IL4 protein] (PMID 21735453)
- 13,14-dihydro-15-ketoprostaglandin D2 inhibits the reaction [Prostaglandin D2 binds to PTGDR2 protein] (PMID 12721327)

Effects on cell and tissue processes:
- 13,14-dihydro-15-ketoprostaglandin D2 results in increased positive regulation of response to drug, in Liver (PMID 21735453)
- [13,14-dihydro-15-ketoprostaglandin D2 results in increased positive regulation of response to drug] which results in increased susceptibility to Flutamide, in Liver (PMID 21735453)
